Inhibition, Nuclear factor kappa B (NF-kB) leads to Diminished survival of naive B lymphocytes
Key event relationship 3698, AOP-Wiki
Upstream event: Inhibition, Nuclear factor kappa B (NF-kB)
Downstream event: Diminished survival of naive B lymphocytes

Part of:
- PPARgamma activation leads to a diminished vaccine response (AOP 618)